MNXR175513: bidirectional hydrogenase

Reaction: H2 + Oxidized-ferredoxins = Reduced-ferredoxins
Not balanced or not checked.
Compounds:
- H2 (MNXM1108018; chebi:18276), H2, charge 0, SMILES [H][H]
- Oxidized-ferredoxins (MNXM588581; seedM:cpd27757), Fe2S2*8, charge 6, SMILES [*][*][Fe+3]1([*][*])S[Fe+3]([*][*])([*][*])S1
- Reduced-ferredoxins (MNXM681091; seedM:cpd28082), Fe2S2*8, charge 5, SMILES [*][*][Fe+2]1([*][*])S[Fe+3]([*][*])([*][*])S1
EC numbers: 1.12.7.2 (ferredoxin hydrogenase)

The same reaction in each source database:
- ModelSEED rxn19908 (bidirectional hydrogenase; H2 oxidizing hydrogenase; H2 producing hydrogenase [ambiguous]; HYDROG-RXN.c; ferredoxin hydrogenase; hydrogen-lyase [ambiguous]; hydrogen:ferredoxin oxidoreductase; hydrogenase (ferredoxin); hydrogenase I; hydrogenase II; hydrogenlyase [ambiguous]; uptake hydrogenase [ambiguous]): H2 + Oxidized-ferredoxins = 2 H+ + Reduced-ferredoxins
- ModelSEED rxn19909 (bidirectional hydrogenase; H2 oxidizing hydrogenase; H2 producing hydrogenase [ambiguous]; HYDROG-RXN.d; ferredoxin hydrogenase; hydrogen-lyase [ambiguous]; hydrogen:ferredoxin oxidoreductase; hydrogenase (ferredoxin); hydrogenase I; hydrogenase II; hydrogenlyase [ambiguous]; uptake hydrogenase [ambiguous]): H2 + Oxidized-ferredoxins = 2 H+ + Reduced-ferredoxins
- ModelSEED rxn38154 (HYDROG-RXN.e; H2 oxidizing hydrogenase; H2 producing hydrogenase [ambiguous]; bidirectional hydrogenase; ferredoxin hydrogenase; hydrogen-lyase [ambiguous]; hydrogen:ferredoxin oxidoreductase; hydrogenase (ferredoxin); hydrogenase I; hydrogenase II; hydrogenlyase [ambiguous]; uptake hydrogenase [ambiguous]): H2 + Oxidized-ferredoxins = 2 H+ + Reduced-ferredoxins
- ModelSEED rxn38155 (HYDROG-RXN.w; H2 oxidizing hydrogenase; H2 producing hydrogenase [ambiguous]; bidirectional hydrogenase; ferredoxin hydrogenase; hydrogen-lyase [ambiguous]; hydrogen:ferredoxin oxidoreductase; hydrogenase (ferredoxin); hydrogenase I; hydrogenase II; hydrogenlyase [ambiguous]; uptake hydrogenase [ambiguous]): H2 + Oxidized-ferredoxins = 2 H+ + Reduced-ferredoxins
